Relations between molecules in a Homo sapiens pathway from INOH.
The pairs below are inferred automatically from reactions and complexes. Any citations are for those, not for the pair itself. Where INOH names a whole class, such as kinases, every member is listed, tested or not.

- Each of acceptor, 3-methylbut-2-enoyl-CoA, isovaleryl-CoA, hydrogen donor is consumed under control of ACAD11, ACADM.
- acceptor is used to produce 3-methylbut-2-enoyl-CoA; hydrogen donor [PMID 423207, 1976062, 8301571, 14004224, 14257634, 15734728].
- 3-methylbut-2-enoyl-CoA is used to produce acceptor, isovaleryl-CoA.
- isovaleryl-CoA is used to produce 3-methylbut-2-enoyl-CoA, hydrogen donor.
- hydrogen donor is used to produce acceptor [PMID 3107223, 3931955, 6406469, 9378846, 10027795, 11050152 and 4 more]; isovaleryl-CoA.
- Each of ACAD11, ACADM controls production of 3-methylbut-2-enoyl-CoA, acceptor, hydrogen donor, isovaleryl-CoA.
- acceptor reacts with isovaleryl-CoA.
- 3-methylbut-2-enoyl-CoA reacts with hydrogen donor.

Genes (2): ACAD11, ACADM
Small molecules (4): 3-methylbut-2-enoyl-CoA; acceptor; hydrogen donor; isovaleryl-CoA

Pathway: 3-Methyl-butanoyl-CoA + Acceptor = 3-Methylbut-2-enoyl-CoA + Reduced acceptor ( Valine,Leucine and Isoleucine degradation )